MNXR130842: papain

Reaction: QP-3-nitrotyrosine-D (MNXM162991) + 2-Aminobenzoyl-QPQ (MNXM165829) = 2-Aminobenzoyl-QPQQP-3-nitrotyrosine-D (MNXM165830) + H2O (WATER)
Not balanced or not checked.
EC numbers: 3.4.22; 3.4.22.2 (papain)

The same reaction in each source database:
- SABIO-RK 11841: H2O + 2-Aminobenzoyl-QPQQP-3-nitrotyrosine-D = QP-3-nitrotyrosine-D + 2-Aminobenzoyl-QPQ
